Organisms with evidence: Asclepias syriaca, Dolichandra unguis-cati, Escherichia coli
Source: PlantCyc 17.0

Steps:
1. a palmitoleoyl-[acp] + a malonyl-[acp] + H+ => an (11Z)-3-oxooctadec-11-enoyl-[acp] + CO2 + ACP (EC 2.3.1.179)
   no enzyme is linked to this step in the database
2. an (11Z)-3-oxooctadec-11-enoyl-[acp] + NADPH + H+ => a (3R,11Z)-3-hydroxyoctadec-11-enoyl-[acp] + NADP+ (EC 1.1.1.100)
   no enzyme is linked to this step in the database
3. a (3R,11Z)-3-hydroxyoctadec-11-enoyl-[acp] => a (2E,11Z)-octadeca-2,11-dienoyl-[acp] + H2O (EC 4.2.1.59)
   no enzyme is linked to this step in the database
4. a (2E,11Z)-octadeca-2,11-dienoyl-[acp] + NADH + H+ => a cis-vaccenoyl-[acp] + NAD+ (EC 1.3.1.9)
   no enzyme is linked to this step in the database
5. a cis-vaccenoyl-[acp] + H2O => cis-vaccenate + ACP + H+ (EC 3.1.2.14)
   no enzyme is linked to this step in the database

Pathway name: cis-vaccenate biosynthesis

Identifier: PWY-5973
Pathway class: Unsaturated Fatty Acid Biosynthesis
Linked pathways: a cis-vaccenoyl-[acp] -> CDP-diacylglycerol biosynthesis II -> superpathway of phospholipid biosynthesis II (plants); a palmitoleoyl-[acp] -> palmitoleate biosynthesis II (plants and bacteria)
Expected taxonomic range: Bacteria; Magnoliopsida
References: PMID 6988423, 7002930, 20943853, 11442062, 6756317

Summary:
The only unsaturated fatty acids found in Escherichia coli, palmitoleate and cis-vaccenate, comprise about one-half the fatty acid content of the organism. The proportion of unsaturated fatty acids is known to increase in Escherichia coli with lower growth temperature, a phenomenon found in most organisms that provides a mechanism for adjusting the lipid phase transition of the membrane phospholipids to differing temperatures. β-ketoacyl-ACP synthase II is the only enzyme that can catalyze the conversion of palmitoleate to cis-vaccenate, and is believed to play a major role in the thermal regulation of fatty acid composition of the membrane phospholipids of Escherichia coli [PMID 6988423]. β-ketoacyl-ACP synthase II is one of three β-ketoacyl-ACP synthases (KAS) in Escherichia coli: β-ketoacyl-ACP synthase I, β-ketoacyl-ACP synthase II and β-ketoacyl-ACP synthase III, encoded by fabB, fabF and fabH, respectively. It has been shown that β-ketoacyl-ACP synthase II is more active at low temperatures (relative to the overall rate of fatty acid synthesis) than at high temperatures [PMID 7002930]. This relative increase results in the production of cis-vaccenate rather than palmitoleate. Furthermore, because the former (but not the later) can be incorporated into both positions of sn-glycerol 3-phosphate, the synthesis of diunsaturated phospholipids occurs and the thermotrophic phase transition of the membrane phospholipids is lowered [PMID 6988423]. Some plant species such as Asclepias syriaca and Dolichandra unguis-cati (Doxantha unguis-cati L.) produce relatively high levels of palmitoleate and cis-vaccenate in their seed oils. The plastidal synthesis of cis-vaccenate from palmitoleate via KASII is thought to be similar to that of the Escherichia coli pathway (in [PMID 20943853]). KAS II enzymes (EC 2.3.1.179) have been characterized in Brassica napus [PMID 11442062] and Spinacia oleracea [PMID 6756317], and a NADH-dependent enoyl-ACP reductase (EC 1.3.1.9) has been characterized in these and several other plant species [PMID 6756317, 1912503, 7075600, 7125663].
